Fatty acid biosynthesis in Phytoplasma mali (strain AT)

Class: Lipid metabolism

Member: Acyl carrier protein, gene acpP (ATP_00445), UniProt B3R0P8
  Location: Cytoplasm
  Function: Carrier of the growing fatty acid chain in fatty acid biosynthesis.
  Evidence for the pathway: by sequence model
